MIR324 (microRNA 324)
Signalling relations curated in SPIKE. Organism: Homo sapiens.

Downstream: MIR324 inhibits (-) GLI1 [Ferretti 2008, PMID 18756266]
Downstream: MIR324 inhibits (-) SMO [Ferretti 2008, PMID 18756266]